MNXR192849: xylosyl alpha-1,3-xylosyltransferase

Reaction: UDP + a [protein with EGF-like domain]-3-O-[alpha-D-xylosyl-(1->3)-alpha-D-xylosyl-(1->3)-beta-D-glucosyl]-L-serine + H(+) = UDP-alpha-D-xylose + a [protein with EGF-like domain]-3-O-[alpha-D-xylosyl-(1->3)-beta-D-glucosyl]-L-serine
Mass and charge balanced.
Compounds:
- UDP (MNXM1102128; chebi:58223), C9H11N2O12P2, charge -3, SMILES O=C1C=CN([C@@H]2O[C@H](COP(=O)([O-])OP(=O)([O-])[O-])[C@@H](O)[C@H]2O)C(=O)N1
- a [protein with EGF-like domain]-3-O-[alpha-D-xylosyl-(1->3)-alpha-D-xylosyl-(1->3)-beta-D-glucosyl]-L-serine (MNXM1134902; metacycM:Xyl-Xyl-Glc-EGF-like-domain), C19H31NO15*2, charge 0, SMILES [*]N[C@@H](CO[C@@H]1O[C@H](CO)[C@@H](O)[C@H](O[C@H]2OC[C@@H](O)[C@H](O[C@H]3OC[C@@H](O)[C@H](O)[C@H]3O)[C@H]2O)[C@H]1O)C([*])=O
- H(+) (MNXM1; mnx:PROTON), H, charge 1, SMILES [H+]
- UDP-alpha-D-xylose (MNXM1363954; chebi:57632), C14H20N2O16P2, charge -2, SMILES O=C1C=CN([C@@H]2O[C@H](COP(=O)([O-])OP(=O)([O-])O[C@H]3OC[C@@H](O)[C@H](O)[C@H]3O)[C@@H](O)[C@H]2O)C(=O)N1
- a [protein with EGF-like domain]-3-O-[alpha-D-xylosyl-(1->3)-beta-D-glucosyl]-L-serine (MNXM22465; metacycM:Xyl-Glc-EGF-like-domain), C14H23NO11*2, charge 0, SMILES [*]N[C@@H](CO[C@@H]1O[C@H](CO)[C@@H](O)[C@H](O[C@H]2OC[C@@H](O)[C@H](O)[C@H]2O)[C@H]1O)C([*])=O
EC numbers: 2.4.2.62 (xylosyl alpha-1,3-xylosyltransferase)

The same reaction in each source database:
- MetaCyc RXN-21075: UDP-alpha-D-xylose + a [protein with EGF-like domain]-3-O-[alpha-D-xylosyl-(1->3)-beta-D-glucosyl]-L-serine => a [protein with EGF-like domain]-3-O-[alpha-D-xylosyl-(1->3)-alpha-D-xylosyl-(1->3)-beta-D-glucosyl]-L-serine + UDP + H+
